# DVL3
Type: protein
Organism: Homo sapiens
Identifier: Q92997
Protein name: Segment polarity protein dishevelled homolog DVL-3

Targets:
DVL3 up-regulates the activity of PLCB1. PMID 19279717
DVL3 up-regulates CSNK1E by binding. PMID 10535959
DVL3 up-regulates FRAT1 by binding. PMID 12556519
DVL3 up-regulates PIP5K1A by binding. PMID 18772438
DVL3 up-regulates RAC1 by binding. PMID 12533515